Curated chemical-gene interactions, Comparative Toxicogenomics Database
Organism: Canis lupus

Effects on cell and tissue processes:
- the compound results in increased positive regulation of serotonin secretion, in Ileum, Organoids (PMID 39643203)

Compound: Fluoxetine (MeSH D005473)
